Pathway figure: Identification of Compounds with Potential Therapeutic Uses from Sweet Pepper (Capsicum annuum L.) Fruits and Their Modulation by Nitric Oxide (NO)
Paper: Identification of Compounds with Potential Therapeutic Uses from Sweet Pepper (Capsicum annuum L.) Fruits and Their Modulation by Nitric Oxide (NO). Lucía Guevara, et al. Int J Mol Sci. 2021 May;22(9):4476. PMC8123290, F3
Possible Homo sapiens genes, matched automatically to the figure's text: SLC35A2, UGT1A, UGT1A1, UGT1A2P, UGT1A3, UGT1A4, UGT1A5, UGT1A6, UGT1A7, UGT1A8, UGT1A9, UGT1A10, UGT1A11P, UGT1A12P, UGT1A13P, UGT2A1, UGT2A2, UGT2A3, UGT2B4, UGT2B7, UGT2B10, UGT2B11, UGT2B15, UGT2B17, UGT2B24P, UGT2B25P, UGT2B26P, UGT2B27P, UGT2B28, UGT2B29P, UGT3A1, UGT3A2, UGT8, HPV18I2, BIRC6-AS1, PAM, LRIT1, SHCBP1, LYST

Caption: Transcriptomic analysis of the biosynthetic pathway of quercetin and derivatives from sweet pepper fruits. On the left, a heatmap indicating the differentially expressed genes depending on the ripening stage of pepper fruits (red (PR) vs. green (PV)) is depicted with FDR ≤ 0.05. On the right, a heatmap indicating the differentially expressed genes depending on the NO treatment of pepper fruits (treated (PE + NO) vs. untreated (PE − NO)) is depicted with FDR ≤ 0.05. PAL, phenylalanine ammonia-lyase; C4H, trans-cinnamate 4-monooxygenase; 4CL, 4-coumarate-CoA ligase; CHS, chalcone synthase; CHI, chalcone isomerase; F3H, flavanone 3-dioxygenase; F3′5′H, flavanoid 3′,5′-hydroxylase; F3′H, flavonoid 3′-monooxygenase; DFR, dihydroflavonol 4-reductase; ANS, leucocyanidin dioxygenase; FLS, flavonol synthase; 3GT, flavonol 3-o-glucosyltransferase; FGT, flavonol-3-O-glucoside L-rhamnosyltransferase; UGT, UDP-glycosyltransferase. Asterisks indicate genes which are differentially expressed in the experimental conditions.
